Organism: Homo sapiens

Ligands in cell-cell communication lists:
- Hydrogen carbonate: listed by MetaLinksDB; metabolite activation; score 997

Receptor: SLC4A4
Protein name: Electrogenic sodium bicarbonate cotransporter 1